Equation: pyruvate + ATP + H2O = phosphoenolpyruvate + AMP + phosphate + 2 H(+)
Participants:
- pyruvate: CHEBI:15361; formula C3H3O3, charge -1; SMILES CC(=O)C(=O)[O-]
- ATP [ATP(4−)]: CHEBI:30616; formula C10H12N5O13P3, charge -4; SMILES Nc1ncnc2c1ncn2[C@@H]1O[C@H](COP(=O)([O-])OP(=O)([O-])OP(=O)([O-])[O-])[C@@H](O)[C@H]1O
- H2O [water]: CHEBI:15377; formula H2O, charge 0; SMILES O
- phosphoenolpyruvate [phosphonatoenolpyruvate]: CHEBI:58702; formula C3H2O6P, charge -3; SMILES C=C(OP(=O)([O-])[O-])C(=O)[O-]
- AMP [adenosine 5'-monophosphate(2−)]: CHEBI:456215; formula C10H12N5O7P, charge -2; SMILES Nc1ncnc2c1ncn2[C@@H]1O[C@H](COP(=O)([O-])[O-])[C@@H](O)[C@H]1O
- phosphate [hydrogenphosphate]: CHEBI:43474; formula HO4P, charge -2; SMILES O=P([O-])([O-])O
- 2 x H(+) [hydron]: CHEBI:15378; formula H, charge 1; SMILES [H+]
Reaction SMILES (left to right): CC(=O)C(=O)[O-].NC1=NC=NC2=C1N=CN2[C@@H]1O[C@H](COP(=O)([O-])OP(=O)([O-])OP(=O)([O-])[O-])[C@@H](O)[C@H]1O.[H]O[H]>>C=C(OP(=O)([O-])[O-])C(=O)[O-].NC1=NC=NC2=C1N=CN2[C@@H]1O[C@H](COP(=O)([O-])[O-])[C@@H](O)[C@H]1O.O=P([O-])([O-])O.[H+].[H+]
Status: approved, chemically balanced.

Enzymes curated in Swiss-Prot (17 proteins, 17 organisms):
- Escherichia coli (strain K12): ppsA (P23538; experimental; PMID:4293109, PMID:4319237)
- Pyrococcus furiosus (strain ATCC 43587 / DSM 3638 / JCM 8422 / Vc1): ppsA (P42850; experimental; PMID:11133966)
- Aeropyrum pernix (strain ATCC 700893 / DSM 11879 / JCM 9820 / NBRC 100138 / K1): ppsA (Q9YEC5)
- Aquifex aeolicus (strain VF5): ppsA (O67899)
- Archaeoglobus fulgidus (strain ATCC 49558 / DSM 4304 / JCM 9628 / NBRC 100126 / VC-16): ppsA (O29548)
- Deinococcus radiodurans (strain ATCC 13939 / DSM 20539 / JCM 16871 / CCUG 27074 / LMG 4051 / NBRC 15346 / NCIMB 9279 / VKM B-1422 / R1): ppsA (O83026)
- Enterobacter agglomerans (Erwinia herbicola) (Pantoea agglomerans): ppsA (O54457)
- Helicobacter pylori (strain ATCC 700392 / 26695) (Campylobacter pylori): ppsA (P56070)
- Helicobacter pylori (strain J99 / ATCC 700824) (Campylobacter pylori J99): ppsA (Q9ZMV4)
- Methanocaldococcus jannaschii (strain ATCC 43067 / DSM 2661 / JAL-1 / JCM 10045 / NBRC 100440) (Methanococcus jannaschii): ppsA (Q57962)
- Methanothermobacter thermautotrophicus (strain ATCC 29096 / DSM 1053 / JCM 10044 / NBRC 100330 / Delta H) (Methanobacterium thermoautotrophicum): ppsA (O27190)
- Neisseria meningitidis serogroup B (strain ATCC BAA-335 / MC58): ppsA (Q9K0I2)
- Pseudomonas aeruginosa (strain UCBPP-PA14): ppsA (Q02KR1; by sequence model)
- Pyrococcus abyssi (strain GE5 / Orsay): ppsA (Q9V2H7)
- Pyrococcus horikoshii (strain ATCC 700860 / DSM 12428 / JCM 9974 / NBRC 100139 / OT-3): ppsA (O57830)
- Staphylothermus marinus (strain ATCC 43588 / DSM 3639 / JCM 9404 / F1): ppsA (P46893)
- Synechocystis sp. (strain ATCC 27184 / PCC 6803 / Kazusa): ppsA (Q55905)

Literature: PMID:4302788, PMID:5144757, PMID:4293109, PMID:4297474, PMID:11133966, PMID:4319237, PMID:4305612

Enzyme classification: EC 2.7.9.2, pyruvate, water dikinase
Gene Ontology function: GO:0008986 pyruvate, water dikinase activity
Cross-references: EcoCyc PEPSYNTH-RXN; MetaCyc PEPSYNTH-RXN; KEGG R00199
Rhea entry RHEA:11364.
